# GABRA1+GABRB2+GABRD
Organism: Homo sapiens

Ligands in cell-cell communication lists:
- GABA (made or released through SLC32A1+GAD1): listed by CellPhoneDB v5; Signaling by GABA; ligand-receptor
- GABA (made or released through SLC32A1+GAD2): listed by CellPhoneDB v5; Signaling by GABA; ligand-receptor
- GABA (made or released through SLC6A1+GAD1): listed by CellPhoneDB v5; Signaling by GABA; ligand-receptor
- GABA (made or released through SLC6A1+GAD2): listed by CellPhoneDB v5; Signaling by GABA; ligand-receptor
- GABA (made or released through SLC6A11+GAD1): listed by CellPhoneDB v5; Signaling by GABA; ligand-receptor
- GABA (made or released through SLC6A11+GAD2): listed by CellPhoneDB v5; Signaling by GABA; ligand-receptor
- GABA (made or released through SLC6A12+GAD1): listed by CellPhoneDB v5; Signaling by GABA; ligand-receptor
- GABA (made or released through SLC6A12+GAD2): listed by CellPhoneDB v5; Signaling by GABA; ligand-receptor
- GABA (made or released through SLC6A13+GAD1): listed by CellPhoneDB v5; Signaling by GABA; ligand-receptor
- GABA (made or released through SLC6A13+GAD2): listed by CellPhoneDB v5; Signaling by GABA; ligand-receptor
- GABA (made or released through SLC6A6+GAD1): listed by CellPhoneDB v5; Signaling by GABA; ligand-receptor
- GABA (made or released through SLC6A6+GAD2): listed by CellPhoneDB v5; Signaling by GABA; ligand-receptor
- GABA (made or released through SLC6A8+GAD1): listed by CellPhoneDB v5; Signaling by GABA; ligand-receptor
- GABA (made or released through SLC6A8+GAD2): listed by CellPhoneDB v5; Signaling by GABA; ligand-receptor
- GAD1+SLC32A1: listed by OmniPath ligrecextra; PMID 23038269, 34417930
- GAD1+SLC6A1: listed by OmniPath ligrecextra; PMID 23038269, 34417930
- GAD1+SLC6A11: listed by OmniPath ligrecextra; PMID 23038269, 34417930
- GAD1+SLC6A12: listed by OmniPath ligrecextra; PMID 23038269, 34417930
- GAD1+SLC6A13: listed by OmniPath ligrecextra; PMID 23038269, 34417930
- GAD1+SLC6A6: listed by OmniPath ligrecextra; PMID 23038269, 34417930
- GAD1+SLC6A8: listed by OmniPath ligrecextra; PMID 23038269, 34417930
- GAD2+SLC32A1: listed by OmniPath ligrecextra; PMID 23038269, 34417930
- GAD2+SLC6A1: listed by OmniPath ligrecextra; PMID 23038269, 34417930
- GAD2+SLC6A11: listed by OmniPath ligrecextra; PMID 23038269, 34417930
- GAD2+SLC6A12: listed by OmniPath ligrecextra; PMID 23038269, 34417930
- GAD2+SLC6A13: listed by OmniPath ligrecextra; PMID 23038269, 34417930
- GAD2+SLC6A6: listed by OmniPath ligrecextra; PMID 23038269, 34417930
- GAD2+SLC6A8: listed by OmniPath ligrecextra; PMID 23038269, 34417930
- SLC32A1+GAD1: listed by CellChatDB v2; GABA-A signalling; non-protein signaling; PMID 34417930, 23038269
- SLC32A1+GAD2: listed by CellChatDB v2; GABA-A signalling; non-protein signaling; PMID 34417930, 23038269
- SLC6A1+GAD1: listed by CellChatDB v2; GABA-A signalling; non-protein signaling; PMID 34417930, 23038269
- SLC6A1+GAD2: listed by CellChatDB v2; GABA-A signalling; non-protein signaling; PMID 34417930, 23038269
- SLC6A11+GAD1: listed by CellChatDB v2; GABA-A signalling; non-protein signaling; PMID 34417930, 23038269
- SLC6A11+GAD2: listed by CellChatDB v2; GABA-A signalling; non-protein signaling; PMID 34417930, 23038269
- SLC6A12+GAD1: listed by CellChatDB v2; GABA-A signalling; non-protein signaling; PMID 34417930, 23038269
- SLC6A12+GAD2: listed by CellChatDB v2; GABA-A signalling; non-protein signaling; PMID 34417930, 23038269
- SLC6A13+GAD1: listed by CellChatDB v2; GABA-A signalling; non-protein signaling; PMID 34417930, 23038269
- SLC6A13+GAD2: listed by CellChatDB v2; GABA-A signalling; non-protein signaling; PMID 34417930, 23038269
- SLC6A6+GAD1: listed by CellChatDB v2; GABA-A signalling; non-protein signaling; PMID 34417930, 23038269
- SLC6A6+GAD2: listed by CellChatDB v2; GABA-A signalling; non-protein signaling; PMID 34417930, 23038269
- SLC6A8+GAD1: listed by CellChatDB v2; GABA-A signalling; non-protein signaling; PMID 34417930, 23038269
- SLC6A8+GAD2: listed by CellChatDB v2; GABA-A signalling; non-protein signaling; PMID 34417930, 23038269